Vemurafenib and panitumumab combination tailored therapy in BRAF-mutated metastatic colorectal cancer
Vemurafenib and panitumumab combination tailored therapy in BRAF-mutated metastatic colorectal cancer. Carlo Capalbo, et al. Cancer Biol Ther. 2014 Jul 1;15(7):826-831. PMC4100983

Figure 4. Model of BRAFV600E-dependent cell growth and mechanisms of resistance to BRAF inhibition and restoring of drug sensitivity through combination therapies. BRAF mutation confers constitutive pathway activation (red arrows) independent of upstream RTKs (EGFR, IGF-1R)/RAS signaling (left panel), providing an explanation to the observed insensitivity to anti-EGFR antibody treatment (panitumumab, cetuximab) in BRAF mutant CRC. Such a process is blunted by BRAFV600E (BRAFmut) inhibitors (blue symbols and drugs) (right panel). Additional mechanisms of EGFR primary or secondary resistance described in lung, head-neck cancer and CRC (i.e., EGFR mutation; oncogenic shift or activation of a bypass pathway such as KRAS, BRAF, PIK3CA, secondary EGFR mutation or a parallel/alternative pathway [PTEN, IGF1] is also indicated). Right panel also illustrates how bypass and resistance to BRAF-inhibitors may occur through the rescue of the BRAFV600E-mediated attenuation of ERK negative feedback induced by BRAF inhibitors and subsequent reactivation of ligand-dependent signaling from EGFR or IGF-1R or via wild type RAS/RAF or PIK3CA/AKT or PIK3CA or EGFR or MEK1 or further BRAF gain-of-function mutations (PIK3CAmut or asterisks) in several tumor types. Drugs under development in preclinical models or clinical trials to overcome BRAF inhibitor resistance are labeled in blue. References are quoted in the text.

Candidate Homo sapiens genes, from OCR of the figure and alias matching: IGF1R, EGFR, MTOR
